FadR regulon
Pasteurella multocida subsp. multocida str. Pm70, RegPrecise 3

Biological process: Fatty acid degradation
Effector: Palmitoyl-CoA; Oleoyl-CoA
Regulator family: GntR/Others
Regulator locus tag: PM0048
Regulog: FadR - Pasteurellales
Regulator type: Transcription factor
Regulation mode: repressor (activator)
Size: 2 genes in 2 operons
Method: comparative genomics reconstruction; positions are relative to the first gene's start codon

Regulated operons:
Operon fabA
  Site: AACTGCTCCGATAAGTT at -116 (score 4.4)
  fabA (PM0484): 3-hydroxydecanoyl-[acyl-carrier-protein] dehydratase (EC 4.2.1.60)
Operon fadL
  Site: GACTGGTCTGAACTCTT at -84 (score 6.2)
  fadL (PM1069): Long-chain fatty acid transport protein
